Possible Homo sapiens genes, matched automatically to the figure's text: GGT1

Caption: Differential expressed genes predicted to be involved in the ‘glutathione metabolism’ pathway. Each red block means one DEG which had increased expression
Paper: Transcriptomic analysis of Pak Choi under acute ozone exposure revealed regulatory mechanism against ozone stress. Lu Zhang, et al. BMC Plant Biol. 2017;17:236. PMC5721698, F4
Pathway figure: Differential expressed genes predicted to be involved in the ‘glutathione metabolism’ pathway
